Organism: Pseudoalteromonas translucida (strain TAC 125)

Sub-pathway: L-tryptophan from chorismate
Step 2 of 5: Anthranilate phosphoribosyltransferase, gene trpD (PSHAa1291), UniProt Q3IKY4, EC 2.4.2.18
  N-(5-phospho-beta-D-ribosyl)anthranilate + diphosphate = 5-phospho-alpha-D-ribose 1-diphosphate + anthranilate [RHEA:11768]
  Cofactors: Mg(2+)
  Evidence for the pathway: by sequence model

Pathway: L-tryptophan biosynthesis (amino-acid biosynthesis) in Pseudoalteromonas translucida (strain TAC 125).
